rimexolone
Homo sapiens, Comparative Toxicogenomics Database, MeSH C013769

Rimexolone results in decreased expression of protein:
- CD4 (PMID 20363256)

Rimexolone results in increased expression of protein:
- NFKBIA (PMID 20363256)

Interactions in context:
- Mifepristone inhibits the reaction [[rimexolone co-treated with CD28 protein] results in increased expression of NFKBIA mRNA] (PMID 20363256)
- Mifepristone inhibits the reaction [rimexolone inhibits the reaction [CD28 protein results in increased secretion of IFNG protein]] (PMID 20363256)
- Mifepristone inhibits the reaction [rimexolone inhibits the reaction [CD28 protein results in increased secretion of IL2 protein]] (PMID 20363256)
- Mifepristone inhibits the reaction [rimexolone inhibits the reaction [CD28 protein results in increased secretion of TNF protein]] (PMID 20363256)
- [rimexolone co-treated with CD28 protein] results in increased expression of NFKBIA mRNA (PMID 20363256)
- rimexolone inhibits the reaction [CD28 protein results in increased secretion of IFNG protein] (PMID 20363256)
- rimexolone inhibits the reaction [CD28 protein results in increased secretion of IL2 protein] (PMID 20363256)
- rimexolone inhibits the reaction [CD28 protein results in increased secretion of TNF protein] (PMID 20363256)
- Mifepristone inhibits the reaction [rimexolone results in decreased expression of CD4 protein] (PMID 20363256)

Effects on cell and tissue processes:
- Mifepristone inhibits the reaction [rimexolone results in decreased cell population proliferation], in CD4-Positive T-Lymphocytes (PMID 20363256)
- rimexolone inhibits the reaction [CD28 protein results in increased cell population proliferation], in CD4-Positive T-Lymphocytes (PMID 20363256)
- rimexolone inhibits the reaction [CD28 protein results in increased MAPK cascade], in CD4-Positive T-Lymphocytes (PMID 20363256)
